Pathway: terpenoid biosynthesis
Organism: Penicillium roqueforti (strain FM164)

Class: Secondary metabolite biosynthesis

Member: Acyl-CoA ligase 891, peroxisomal, gene PROQFM164_S04g000523, UniProt W6R1D9, EC 6.2.1.-
  (4E,8E)-10-(4-hydroxy-6-methoxy-7-methyl-3-oxo-1,3-dihydro-2-benzofuran-5-yl)-4,8-dimethyldeca-4,8-dienoate + ATP + CoA => (4E,8E)-10-(4-hydroxy-6-methoxy-7-methyl-3-oxo-1,3-dihydro-2-benzofuran-5-yl)-4,8-dimethyldeca-4,8-dienoyl-CoA + AMP + diphosphate [RHEA:66700]
  Location: Peroxisome matrix
  Function: Acyl-CoA ligase involved in the biosynthesis of mycophenolic acid (MPA), the first isolated antibiotic natural product in the world obtained from a culture of Penicillium brevicompactum in 1893 (By similarity). The peroxisomal acyl-CoA ligase 891 converts the intermediate MFDHMP-3C into MFDHMP-3C-CoA which impairs its diffusion from the peroxisome (By similarity). The first step of the pathway is the synthesis of 5-methylorsellinic acid (5MOA) by the cytosolic polyketide synthase mpaC. 5MOA is then converted to the phthalide compound 5,7-dihydroxy-4,6-dimethylphthalide (DHMP) by the endoplasmic reticulum-bound cytochrome P450 monooxygenase mpaDE. MpaDE first catalyzes hydroxylation of 5-MOA to 4,6-dihydroxy-2-(hydroxymethyl)-3-methylbenzoic acid (DHMB). MpaDE then acts as a lactone synthase that catalyzes the ring closure to convert DHMB into DHMP. The next step is the prenylation of DHMP by the Golgi apparatus-associated prenyltransferase mpaA to yield farnesyl-DHMP (FDHMP). The ER-bound oxygenase mpaB then mediates the oxidative cleavage the C19-C20 double bond in FDHMP to yield FDHMP-3C via a mycophenolic aldehyde intermediate. The O-methyltransferase mpaG catalyzes the methylation of FDHMP-3C to yield MFDHMP-3C. After the cytosolic methylation of FDHMP-3C, MFDHMP-3C enters into peroxisomes probably via free diffusion due to its low molecular weight. Upon a peroxisomal CoA ligation reaction, catalyzed by a beta-oxidation component enzyme acyl-CoA ligase ACL891, MFDHMP-3C-CoA would then be restricted to peroxisomes for the following beta-oxidation pathway steps. The peroxisomal beta-oxidation machinery than converts MFDHMP-3C-CoA into MPA_CoA, via a beta-oxidation chain-shortening process. Finally mpaH acts as a peroxisomal acyl-CoA hydrolase with high substrate specificity toward MPA-CoA to release the final product MPA (By similarity).
  Evidence for the pathway: by similarity
Member: Conidiogenone synthase, gene PrDS, UniProt W6QAE7, EC 4.2.3.-, 2.5.1.29
  isopentenyl diphosphate + (2E,6E)-farnesyl diphosphate => (2E,6E,10E)-geranylgeranyl diphosphate + diphosphate [RHEA:17653] PMID:30343633
  Cofactors: Mg(2+)
  Function: Bifunctional terpene synthase; part of the gene cluster that mediates the biosynthesis of conidiogenone, a diterpene known to induce the conidiation (PubMed:30343633). The bifunctional terpene synthase PrDS converts isopentenyl diphosphate (IPP) and dimethylallyl diphosphate (DMAPP) into deoxyconidiogenol (PubMed:30343633). The C-terminal prenyltransferase (PT) domain of PrDS catalyzes formation of GGPP, whereas the N-terminal terpene cyclase (TC) domain catalyzes the cyclization of GGPP into deoxyconidiogenol (PubMed:30343633). The cytochrome P450 monooxygenase PrP450 then catalyzes two rounds of oxidation to furnish conidiogenone (PubMed:30343633).
  Evidence for the pathway: experimental (PMID:30343633)
Member: Conidiogenone synthase PrP450, gene PrP450, UniProt W6Q9B3, EC 1.-.-.-
  Cofactors: heme
  Location: Membrane; Single-pass membrane protein
  Function: Cytochrome P450 monooxygenase; part of the gene cluster that mediates the biosynthesis of conidiogenone, a diterpene known to induce the conidiation (PubMed:30343633). The bifunctional terpene synthase PrDS converts isopentenyl diphosphate (IPP) and dimethylallyl diphosphate (DMAPP) into deoxyconidiogenol (PubMed:30343633). The C-terminal prenyltransferase (PT) domain of PrDS catalyzes formation of GGPP, whereas the N-terminal terpene cyclase (TC) domain catalyzes the cyclization of GGPP into deoxyconidiogenol (PubMed:30343633). The cytochrome P450 monooxygenase PrP450 then catalyzes two rounds of oxidation to furnish conidiogenone (PubMed:30343633).
  Evidence for the pathway: experimental (PMID:30343633)
Member: Polyprenyl transferase mpaA, gene mpaA, UniProt W6QIT8, EC 2.5.1.-
  5,7-dihydroxy-4-methylphthalide + (2E,6E)-farnesyl diphosphate => 4-farnesyl-3,5-dihydroxy-6-methylphthalide + diphosphate [RHEA:66676] PMID:26751579
  Cofactors: Mg(2+)
  Location: Golgi apparatus membrane; Multi-pass membrane protein
  Evidence for the pathway: experimental (PMID:26751579)
Member: ER-bound oxygenase mpaB, gene mpaB, UniProt W6R4H8, EC 1.-.-.-
  4-farnesyl-3,5-dihydroxy-6-methylphthalide + AH2 + 2 O2 => (4E,8E)-10-(4,6-dihydroxy-7-methyl-3-oxo-1,3-dihydro-2-benzofuran-5-yl)-4,8-dimethyldeca-4,8-dienoate + acetone + A + H2O + H(+) [RHEA:66688]
  Location: Endoplasmic reticulum membrane; Single-pass membrane protein
  Function: ER-bound oxygenase; part of the gene cluster that mediates the biosynthesis of mycophenolic acid (MPA), the first isolated antibiotic natural product in the world obtained from a culture of Penicillium brevicompactum in 1893 (PubMed:26751579). MpaB catalyzes the oxidative cleavage the C19-C20 double bond in farnesyl-DHMP (FDHMP) to yield FDHMP-3C via a mycophenolic aldehyde intermediate (By similarity). The first step of the pathway is the synthesis of 5-methylorsellinic acid (5MOA) by the cytosolic polyketide synthase mpaC. 5MOA is then converted to the phthalide compound 5,7-dihydroxy-4,6-dimethylphthalide (DHMP) by the endoplasmic reticulum-bound cytochrome P450 monooxygenase mpaDE. MpaDE first catalyzes hydroxylation of 5-MOA to 4,6-dihydroxy-2-(hydroxymethyl)-3-methylbenzoic acid (DHMB). MpaDE then acts as a lactone synthase that catalyzes the ring closure to convert DHMB into DHMP. The next step is the prenylation of DHMP by the Golgi apparatus-associated prenyltransferase mpaA to yield farnesyl-DHMP (FDHMP). The ER-bound oxygenase mpaB then mediates the oxidative cleavage the C19-C20 double bond in FDHMP to yield FDHMP-3C via a mycophenolic aldehyde intermediate. The O-methyltransferase mpaG catalyzes the methylation of FDHMP-3C to yield MFDHMP-3C. After the cytosolic methylation of FDHMP-3C, MFDHMP-3C enters into peroxisomes probably via free diffusion due to its low molecular weight. Upon a peroxisomal CoA ligation reaction, catalyzed by a beta-oxidation component enzyme acyl-CoA ligase ACL891, MFDHMP-3C-CoA would then be restricted to peroxisomes for the following beta-oxidation pathway steps. The peroxisomal beta-oxidation machinery than converts MFDHMP-3C-CoA into MPA_CoA, via a beta-oxidation chain-shortening process. Finally mpaH acts as a peroxisomal acyl-CoA hydrolase with high substrate specificity toward MPA-CoA to release the final product MPA (Probable) (PubMed:26751579).
  Evidence for the pathway: curator inference (PMID:26751579)
Member: Non-reducing polyketide synthase mapC, gene mpaC, UniProt W6QL47, EC 2.3.1.-
  3 malonyl-CoA + acetyl-CoA + S-adenosyl-L-methionine + H(+) => 5-methylorsellinate + S-adenosyl-L-homocysteine + 3 CO2 + 4 CoA [RHEA:63056]
  Location: Cytoplasm, cytosol
  Evidence for the pathway: experimental (PMID:26751579)
Member: Cytochrome P450 monooxygenase mpaDE, gene mpaDE, UniProt W6QRN8, EC 1.-.-.-
  5-methylorsellinate + reduced [NADPH--hemoprotein reductase] + O2 => 4,6-dihydroxy-2-(hydroxymethyl)-3-methylbenzoate + oxidized [NADPH--hemoprotein reductase] + H2O + H(+) [RHEA:66668] PMID:26751579
  4,6-dihydroxy-2-(hydroxymethyl)-3-methylbenzoate + H(+) => 5,7-dihydroxy-4-methylphthalide + H2O [RHEA:66672] PMID:26751579
  Cofactors: heme
  Location: Endoplasmic reticulum membrane; Single-pass membrane protein
  Function: Cytochrome P450 monooxygenase; part of the gene cluster that mediates the biosynthesis of mycophenolic acid (MPA), the first isolated antibiotic natural product in the world obtained from a culture of Penicillium brevicompactum in 1893 (PubMed:26751579). MpaDE is an endoplasmic reticulum-bound enzyme that catalyzes the conversion of 5-methylorsellinic acid (5MOA) into the phthalide compound 5,7-dihydroxy-4,6-dimethylphthalide (DHMP) (PubMed:26751579). MpaDE first catalyzes hydroxylation of 5-MOA to 4,6-dihydroxy-2-(hydroxymethyl)-3-methylbenzoic acid (DHMB), and then acts as a lactone synthase that catalyzes the ring closure to convert DHMB into DHMP (PubMed:26751579). The first step of the pathway is the synthesis of 5-methylorsellinic acid (5MOA) by the cytosolic polyketide synthase mpaC. 5MOA is then converted to the phthalide compound 5,7-dihydroxy-4,6-dimethylphthalide (DHMP) by the endoplasmic reticulum-bound cytochrome P450 monooxygenase mpaDE. MpaDE first catalyzes hydroxylation of 5-MOA to 4,6-dihydroxy-2-(hydroxymethyl)-3-methylbenzoic acid (DHMB). MpaDE then acts as a lactone synthase that catalyzes the ring closure to convert DHMB into DHMP. The next step is the prenylation of DHMP by the Golgi apparatus-associated prenyltransferase mpaA to yield farnesyl-DHMP (FDHMP). The ER-bound oxygenase mpaB then mediates the oxidative cleavage the C19-C20 double bond in FDHMP to yield FDHMP-3C via a mycophenolic aldehyde intermediate. The O-methyltransferase mpaG catalyzes the methylation of FDHMP-3C to yield MFDHMP-3C. After the cytosolic methylation of FDHMP-3C, MFDHMP-3C enters into peroxisomes probably via free diffusion due to its low molecular weight. Upon a peroxisomal CoA ligation reaction, catalyzed by a beta-oxidation component enzyme acyl-CoA ligase ACL891, MFDHMP-3C-CoA would then be restricted to peroxisomes for the following beta-oxidation pathway steps. The peroxisomal beta-oxidation machinery than converts MFDHMP-3C-CoA into MPA_CoA, via a beta-oxidation chain-shortening process. Finally mpaH acts as a peroxisomal acyl-CoA hydrolase with high substrate specificity toward MPA-CoA to release the final product MPA (Probable) (PubMed:26751579).
  Evidence for the pathway: experimental (PMID:26751579)
Member: Inosine-5'-monophosphate dehydrogenase, gene mpaF, UniProt W6QIT2, EC 1.1.1.205
  IMP + NAD(+) + H2O = XMP + NADH + H(+) [RHEA:11708]
  Cofactors: K(+)
  Regulation: Mycophenolic acid (MPA) is a non-competitive inhibitor that prevents formation of the closed enzyme conformation by binding to the same site as the amobile flap. In contrast, mizoribine monophosphate (MZP) is a competitive inhibitor that induces the closed conformation. MPA is a potent inhibitor of mammalian IMPDHs but a poor inhibitor of the bacterial enzymes. MZP is a more potent inhibitor of bacterial IMPDH.
  Location: Cytoplasm
  Function: Catalyzes the conversion of inosine 5'-phosphate (IMP) to xanthosine 5'-phosphate (XMP), the first committed and rate-limiting step in the de novo synthesis of guanine nucleotides, and therefore plays an important role in the regulation of cell growth (By similarity). Part of the gene cluster that mediates the biosynthesis of mycophenolic acid (MPA), the first isolated antibiotic natural product in the world (PubMed:26751579). Does not play a role in the biosynthesis of MPA, but is involved in self resistance to MPA, since MPA acts as an inhibitor of IMP dehydrogenases (PubMed:26751579).
  Evidence for the pathway: experimental (PMID:26751579)
Member: O-methyltransferase mpaG, gene mpaG, UniProt W6R4H4, EC 2.1.1.-
  (4E,8E)-10-(4,6-dihydroxy-7-methyl-3-oxo-1,3-dihydro-2-benzofuran-5-yl)-4,8-dimethyldeca-4,8-dienoate + S-adenosyl-L-methionine => (4E,8E)-10-(4-hydroxy-6-methoxy-7-methyl-3-oxo-1,3-dihydro-2-benzofuran-5-yl)-4,8-dimethyldeca-4,8-dienoate + S-adenosyl-L-homocysteine + H(+) [RHEA:66696]
  Location: Cytoplasm, cytosol
  Function: O-methyltransferase; part of the gene cluster that mediates the biosynthesis of mycophenolic acid (MPA), the first isolated antibiotic natural product in the world obtained from a culture of Penicillium brevicompactum in 1893 (PubMed:26751579). MpaC methylates farnesyl-DHMP-3C (FDHMP-3C) to yield MFDHMP-3C (By similarity). The first step of the pathway is the synthesis of 5-methylorsellinic acid (5MOA) by the cytosolic polyketide synthase mpaC. 5MOA is then converted to the phthalide compound 5,7-dihydroxy-4,6-dimethylphthalide (DHMP) by the endoplasmic reticulum-bound cytochrome P450 monooxygenase mpaDE. MpaDE first catalyzes hydroxylation of 5-MOA to 4,6-dihydroxy-2-(hydroxymethyl)-3-methylbenzoic acid (DHMB). MpaDE then acts as a lactone synthase that catalyzes the ring closure to convert DHMB into DHMP. The next step is the prenylation of DHMP by the Golgi apparatus-associated prenyltransferase mpaA to yield farnesyl-DHMP (FDHMP). The ER-bound oxygenase mpaB then mediates the oxidative cleavage the C19-C20 double bond in FDHMP to yield FDHMP-3C via a mycophenolic aldehyde intermediate. The O-methyltransferase mpaG catalyzes the methylation of FDHMP-3C to yield MFDHMP-3C. After the cytosolic methylation of FDHMP-3C, MFDHMP-3C enters into peroxisomes probably via free diffusion due to its low molecular weight. Upon a peroxisomal CoA ligation reaction, catalyzed by a beta-oxidation component enzyme acyl-CoA ligase ACL891, MFDHMP-3C-CoA would then be restricted to peroxisomes for the following beta-oxidation pathway steps. The peroxisomal beta-oxidation machinery than converts MFDHMP-3C-CoA into MPA_CoA, via a beta-oxidation chain-shortening process. Finally mpaH acts as a peroxisomal acyl-CoA hydrolase with high substrate specificity toward MPA-CoA to release the final product MPA (Probable) (PubMed:26751579).
  Evidence for the pathway: experimental (PMID:26751579)
Member: Type I acyl-CoA thioesterase mpaH, gene mpaH, UniProt W6QL41, EC 3.1.1.-
  mycophenolyl-CoA + H2O => mycophenolate + CoA + H(+) [RHEA:66704]
  Location: Peroxisome matrix
  Evidence for the pathway: experimental (PMID:26751579)
